Cldn5 (MGI:MGI:1276112)
GO-CAM causal activity model. Organism: Mus musculus.

Annotated activities:
- Cldn5 acts causally upstream of or within cell-cell adhesion [PMID 10508865]
Other statements:
- Cldn5 (located in bicellular tight junction (part of pancreatic acinar cell; part of pancreatic duct)) [PMID 22275141]
- Cldn5 (located in bicellular tight junction (part of pancreatic duct; part of pancreatic ductal cell)) [PMID 22275141]
- Cldn5 (located in bicellular tight junction (part of renal cortex)) [PMID 22946046]